1,2-propanediol biosynthesis from lactate (engineered) in Zea mays
Subsystem of Published model iRS1563, a genome-scale metabolic model of Zea mays. It holds 1 reaction and 1 gene.
The model file names no subsystems; reactions are grouped by the subsystem or pathway that their identifiers have in BiGG, VMH, KEGG or MetaCyc, so a group may be only a fragment of its pathway.

1. Propane-1,2-diol:NAD+ 1-oxidoreductase
   NADP+ + Propane-1,2-diol <=> NADPH + H+ + Lactaldehyde  (cytoplasm)
   Genes: LOC103627780